Regulated entity: AVPR2
Type: protein
Organism: Homo sapiens
Identifier: P30518
Protein name: Vasopressin V2 receptor

Curated causal relations that act on it:
- AVP (Vasopressin-neurophysin 2-copeptin) up-regulates AVPR2 by binding.
  Evidence (PMID 1560825; Homo sapiens, muscle, kidney, smooth muscle): We report here the cloning of a complementary dna encoding the hepatic v1a arginine vasopressin receptor. The liver cdna encodes a protein with seven putative transmembrane domains, which binds arginine vasopressin.
- vasopressin (small molecule) up-regulates the activity of AVPR2 by chemical activation.
  Evidence (PMID 31160049; Homo sapiens, HEK-293A cell; Ligand-GPCR dataset): Here we systematically quantified ligand-induced interactions between 148 GPCRs and all 11 unique G alpha subunit C-termini. For each receptor, we probed chimeric G alpha subunit activation via a transforming growth factor-alpha (TGF alpha) shedding response in HEK293 cells lacking endogenous Gq/11- and G12/13- signaling.   We defined positive coupling if any member of the subfamily scored LogRAi ≥ -1 and negative coupling if all of the members scored LogRAi < -1 (Figure 3A-B). ROC analysis gives AUC = 0.78 (Figure S4A) when considering high-confidence known coupling data and suggested a threshold of LogRAi ≥ -1.0 for defining true couplings.   The score associated to this interaction has a LogRAi ≥ -1.0.
- conivaptan (chemical) down-regulates the activity of AVPR2 by chemical inhibition.
  Evidence (PMID 20471258; in vitro): One of the targets, 13d, demonstrated improved V2-receptor binding and was further profiled for comparison with conivaptan, the program's mixed V1a/V2 standard (Table 4). Compound 13d displayed similar V1a-receptor affinity, albeit with a 30-fold weaker V2-receptor affinity when compared to conivaptan.